# Vindesine Drug Metabolism Action Pathway (SMP0142769, PW144437)

Organism: Homo sapiens
Category: Drug Action

## Compounds and other labels in the diagram
Vindesine